McOse3Cer + H2O <=> Lactosylceramide + D-Galactose
KEGG reaction R06136

[Equation]
McOse3Cer + H2O <=> Lactosylceramide + D-Galactose
